Pathway: molybdopterin biosynthesis
Organism: Xanthomonas campestris pv. campestris (strain 8004)

Class: Cofactor biosynthesis

Member: GTP 3',8-cyclase, gene moaA (XC_3249), UniProt Q4URN0, EC 4.1.99.22
  GTP + AH2 + S-adenosyl-L-methionine = (8S)-3',8-cyclo-7,8-dihydroguanosine 5'-triphosphate + 5'-deoxyadenosine + L-methionine + A + H(+) [RHEA:49576]
  Cofactors: [4Fe-4S] cluster
  Function: Catalyzes the cyclization of GTP to (8S)-3',8-cyclo-7,8-dihydroguanosine 5'-triphosphate.
  Evidence for the pathway: by sequence model
Member: Cyclic pyranopterin monophosphate synthase, gene moaC (XC_3247), UniProt Q4URN2, EC 4.6.1.17
  (8S)-3',8-cyclo-7,8-dihydroguanosine 5'-triphosphate = cyclic pyranopterin phosphate + diphosphate [RHEA:49580]
  Evidence for the pathway: by sequence model
